Ubiquinone biosynthesis in Pseudomonas syringae pv. syringae (strain B728a)

Class: Cofactor biosynthesis

Member: 3-demethoxyubiquinol 3-hydroxylase, gene coq7 (Psyr_4574), UniProt Q4ZML8, EC 1.14.99.60
  a 5-methoxy-2-methyl-3-(all-trans-polyprenyl)benzene-1,4-diol + AH2 + O2 = a 3-demethylubiquinol + A + H2O [RHEA:50908]
  Cofactors: Fe cation
  Location: Cell membrane; Peripheral membrane protein
  Evidence for the pathway: by sequence model
Member: 4-hydroxybenzoate octaprenyltransferase, gene ubiA (Psyr_5031), UniProt Q4ZLB4, EC 2.5.1.39
  all-trans-octaprenyl diphosphate + 4-hydroxybenzoate = 4-hydroxy-3-(all-trans-octaprenyl)benzoate + diphosphate [RHEA:27782]
  Cofactors: Mg(2+)
  Location: Cell inner membrane; Multi-pass membrane protein
  Function: Catalyzes the prenylation of para-hydroxybenzoate (PHB) with an all-trans polyprenyl group. Mediates the second step in the final reaction sequence of ubiquinone-8 (UQ-8) biosynthesis, which is the condensation of the polyisoprenoid side chain with PHB, generating the first membrane-bound Q intermediate 3-octaprenyl-4-hydroxybenzoate.
  Evidence for the pathway: by sequence model
Member: Probable chorismate pyruvate-lyase, gene ubiC (Psyr_5030), UniProt Q4ZLB5, EC 4.1.3.40
  chorismate = 4-hydroxybenzoate + pyruvate [RHEA:16505]
  Location: Cytoplasm
  Function: Removes the pyruvyl group from chorismate, with concomitant aromatization of the ring, to provide 4-hydroxybenzoate (4HB) for the ubiquinone pathway.
  Evidence for the pathway: by sequence model
Member: 3-octaprenyl-4-hydroxybenzoate carboxy-lyase, gene ubiD (Psyr_0302), UniProt Q4ZZP7, EC 4.1.1.98
  a 4-hydroxy-3-(all-trans-polyprenyl)benzoate + H(+) = a 2-(all-trans-polyprenyl)phenol + CO2 [RHEA:41680]
  Cofactors: prenylated FMN, Mn(2+)
  Location: Cell membrane; Peripheral membrane protein
  Function: Catalyzes the decarboxylation of 3-octaprenyl-4-hydroxy benzoate to 2-octaprenylphenol, an intermediate step in ubiquinone biosynthesis.
  Evidence for the pathway: by sequence model
Member: Ubiquinone/menaquinone biosynthesis C-methyltransferase UbiE, gene ubiE (Psyr_0389), UniProt Q4ZZG3, EC 2.1.1.163, 2.1.1.201
  a 2-demethylmenaquinol + S-adenosyl-L-methionine = a menaquinol + S-adenosyl-L-homocysteine + H(+) [RHEA:42640]
  a 2-methoxy-6-(all-trans-polyprenyl)benzene-1,4-diol + S-adenosyl-L-methionine = a 5-methoxy-2-methyl-3-(all-trans-polyprenyl)benzene-1,4-diol + S-adenosyl-L-homocysteine + H(+) [RHEA:28286]
  Evidence for the pathway: by sequence model
Member: Ubiquinone biosynthesis O-methyltransferase, gene ubiG (Psyr_3650), UniProt Q4ZQ90, EC 2.1.1.222, 2.1.1.64
  a 3-demethylubiquinol + S-adenosyl-L-methionine = a ubiquinol + S-adenosyl-L-homocysteine + H(+) [RHEA:44380]
  a 3-(all-trans-polyprenyl)benzene-1,2-diol + S-adenosyl-L-methionine = a 2-methoxy-6-(all-trans-polyprenyl)phenol + S-adenosyl-L-homocysteine + H(+) [RHEA:31411]
  Function: O-methyltransferase that catalyzes the 2 O-methylation steps in the ubiquinone biosynthetic pathway.
  Evidence for the pathway: by sequence model
Regulator: Probable protein kinase UbiB, gene ubiB (Psyr_0387), UniProt Q4ZZG5, EC 2.7.-.-
  Location: Cell inner membrane; Multi-pass membrane protein
  Function: Is probably a protein kinase regulator of UbiI activity which is involved in aerobic coenzyme Q (ubiquinone) biosynthesis.
